Curated chemical-gene interactions, Comparative Toxicogenomics Database
Organism: organism not stated

The compound results in decreased activity of protein:
- CYP2D6, KCNH2 (PMID 21634396)

Compound: pitolisant (MeSH C516975)
